# CaiF regulon

Organism: Escherichia coli K-12 MG1655
Source: RegulonDB 14.5
Regulator type: transcription factor
Targets: 10 genes (10 activated, 0 repressed, 0 both)
Sequences: binding site in capitals, flanks in lower case

Under anaerobiosis and in the presence of "carnitine," CaiF activates the transcription of genes involved in carnitine metabolism . This protein recognizes and binds to two 11-bp inverted repeat half-sites separated by 13 bp in the intergenic region of two operons located divergently in the genome (caiTABCDE and fixABCX). CaiF possibly binds as a dimer, with each monomer of the complex recognizing one half of the site. A genome-wide computerized scan demonstrated that there are no more sites in the genome for CaiF . A complex composed of two CRP dimers and two CaiF dimers needs to be bound in order for the RNA polymerase to bind to the promoter. CRP, which makes contact with the RNA polymerase, seems to be the main protein of the complex. CaiF was suggested to counteract the repression effect of HNS. It has been proposed that CRP and CaiF bind to opposite DNA strands . Carnitine and crotonobetaine, the putative inducers of carnitine metabolism, seem to be of no help in CaiF binding .

Regulated transcription units and genes:
- fixABCX (promoter fixAp, sigma70): fixA, putative electron transfer flavoprotein FixA; fixB, putative electron transfer flavoprotein FixB; fixC, putative oxidoreductase FixC; fixX, putative ferredoxin FixX
    activator when bound to L-carnitine, site tacgccgtgtTTTCAATATTGGTGAGgaacttaaca at -79.5 from the transcription start; strong evidence (a person inferred or reviewed a computer inference of sequence function based on similarity to a consensus sequence.; binding of purified proteins; gene expression analysis). PMID 10564497
    activator when bound to L-carnitine, site aacatctgacTTTCAATATTGGTGATccataaaaca at -136.5 from the transcription start; strong evidence (a person inferred or reviewed a computer inference of sequence function based on similarity to a consensus sequence.; binding of purified proteins; gene expression analysis). PMID 10564497
    activator when bound to L-carnitine, site tggtgatccaTAAAACAATATTGAAAatttcttttt at -117.5 from the transcription start; strong evidence (a person inferred or reviewed a computer inference of sequence function based on similarity to a consensus sequence.; binding of purified proteins; gene expression analysis). PMID 10564497
    activator when bound to L-carnitine, site tggtgaggaaCTTAACAATATTGAAAgttggattta at -60.5 from the transcription start; strong evidence (a person inferred or reviewed a computer inference of sequence function based on similarity to a consensus sequence.; binding of purified proteins; gene expression analysis). PMID 10564497
- caiTABCDE (promoter caiTp, sigma70): caiT, L-carnitine:γ-butyrobetaine antiporter; caiA, crotonobetainyl-CoA reductase; caiB, γ-butyrobetainyl-CoA:carnitine CoA transferase; caiC, carnitine—CoA ligase; caiD, crotonobetainyl-CoA hydratase; caiE, putative transferase CaiE
    activator when bound to L-carnitine, site tgttttatggATCACCAATATTGAAAgtcagatgtt at -151.5 from the transcription start; strong evidence (a person inferred or reviewed a computer inference of sequence function based on similarity to a consensus sequence.; binding of purified proteins; gene expression analysis). PMID 10564497
    activator when bound to L-carnitine, site tgttaagttcCTCACCAATATTGAAAacacggcgta at -208.5 from the transcription start; strong evidence (a person inferred or reviewed a computer inference of sequence function based on similarity to a consensus sequence.; binding of purified proteins; gene expression analysis). PMID 10564497
    activator when bound to L-carnitine, site taaatccaacTTTCAATATTGTTAAGttcctcacca at -227.5 from the transcription start; strong evidence (a person inferred or reviewed a computer inference of sequence function based on similarity to a consensus sequence.; binding of purified proteins; gene expression analysis). PMID 10564497
    activator when bound to L-carnitine, site aaaaagaaatTTTCAATATTGTTTTAtggatcacca at -170.5 from the transcription start; strong evidence (a person inferred or reviewed a computer inference of sequence function based on similarity to a consensus sequence.; binding of purified proteins; gene expression analysis). PMID 10564497

Encoded by: caiF
Also called: CaiF
Active forms: CaiF-L-carnitine
Effectors that activate it: L-carnitine
